MNXR122832: reaction in the MetaNetX namespace

Reaction: UDP + an XXLG xylogulcan = UDP-alpha-D-galactose + an XXXG xylogulcan
Not balanced or not checked.
Compounds:
- UDP (MNXM1102128; chebi:58223), C9H11N2O12P2, charge -3, SMILES O=C1C=CN([C@@H]2O[C@H](COP(=O)([O-])OP(=O)([O-])[O-])[C@@H](O)[C@H]2O)C(=O)N1
- an XXLG xylogulcan (MNXM728078; metacycM:Xyloglucans-Galactose-3), C44H72O38*2, charge 0, SMILES [*]O[C@@H]1O[C@H](CO)[C@@H](O[C@@H]2O[C@H](CO[C@H]3OC[C@@H](O)[C@H](O)[C@H]3O[C@@H]3O[C@H](O)[C@H](O)[C@H](O)[C@H]3O)[C@@H](O[C@@H]3O[C@H](CO[C@H]4OC[C@@H](O)[C@H](O)[C@H]4O)[C@@H](O[C@@H]4O[C@H](CO[C@H]5OC[C@@H](O)[C@H](O)[C@H]5O)[C@@H](O[*])[C@H](O)[C@H]4O)[C@H](O)[C@H]3O)[C@H](O)[C@H]2O)[C@H](O)[C@H]1O
- UDP-alpha-D-galactose (MNXM1104754; chebi:66914), C15H22N2O17P2, charge -2, SMILES O=C1C=CN([C@@H]2O[C@H](COP(=O)([O-])OP(=O)([O-])O[C@H]3O[C@H](CO)[C@H](O)[C@H](O)[C@H]3O)[C@@H](O)[C@H]2O)C(=O)N1
- an XXXG xylogulcan (MNXM741474; metacycM:Xyloglucans-Xylose), C39H64O33*2, charge 0, SMILES [*]O[C@@H]1O[C@H](CO)[C@@H](O[C@@H]2O[C@H](CO[C@H]3OC[C@@H](O)[C@H](O)[C@H]3O)[C@@H](O[C@@H]3O[C@H](CO[C@H]4OC[C@@H](O)[C@H](O)[C@H]4O)[C@@H](O[C@@H]4O[C@H](CO[C@H]5OC[C@@H](O)[C@H](O)[C@H]5O)[C@@H](O[*])[C@H](O)[C@H]4O)[C@H](O)[C@H]3O)[C@H](O)[C@H]2O)[C@H](O)[C@H]1O

The same reaction in each source database:
- MetaCyc RXN-9462: UDP-alpha-D-galactose + an XXXG xylogulcan => an XXLG xylogulcan + UDP
